Nitrate reduction (assimilation) in Escherichia coli O9:H4 (strain HS)

Class: Nitrogen metabolism

Member: Cytochrome c-552, gene nrfA (EcHS_A4315), UniProt A8A7H1, EC 1.7.2.2
  6 Fe(III)-[cytochrome c] + NH4(+) + 2 H2O = 6 Fe(II)-[cytochrome c] + nitrite + 8 H(+) [RHEA:13089]
  Cofactors: Ca(2+), heme c
  Location: Periplasm
  Function: Catalyzes the reduction of nitrite to ammonia, consuming six electrons in the process.
  Evidence for the pathway: by sequence model
